DDB1-2-CUL4A (DDB1-DDB2-RBX1-CUL4A ubiquitine ligase E3 complex)
Signalling relations curated in SPIKE. Organism: Homo sapiens.
E3 ubiqitine ligase

- Complex with members: CUL4A, DDB1, DDB2, RBX1
- Upstream: Ku heterodimer (Ku-70-ku-80) inhibits (-) DDB1-2-CUL4A, acting on DDB1 [Takedachi 2010, PMID 20368362]
- Upstream: XPC activates (+) DDB1-2-CUL4A by physical interaction, acting on DDB1 [Takedachi 2010, PMID 20368362]
- Upstream: XRCC5 activates (+) DDB1-2-CUL4A by physical interaction, acting on DDB2 [Takedachi 2010, PMID 20368362]
- Upstream: ABL1 activates (+) DDB1-2-CUL4A by physical interaction, acting on CUL4A [Hannah 2009, PMID 19231300]
- Upstream: COP9 inhibits (-) DDB1-2-CUL4A by deubiqitination, acting on DDB1 [Groisman 2003, PMID 12732143]
- Downstream: DDB1-2-CUL4A activates (+) XPC by ubiquitination [Sugasawa 2005, PMID 15882621]
- Downstream: DDB1-2-CUL4A inhibits (-) TP53 by ubiquitination [Stoyanova 2009, PMID 19923893]
- Downstream: DDB1-2-CUL4A activates (+) H3 by ubiquitination, acting on H3C7 [Wang 2006, PMID 16678110]
- Downstream: DDB1-2-CUL4A activates (+) H4 by ubiquitination, acting on H4C15 [Wang 2006, PMID 16678110]
- Downstream: DDB1-2-CUL4A activates (+) H2A by ubiquitination, acting on H2AZ1 [Auclair 2009, PMID 19440044]
- Downstream: DDB1-2-CUL4A inhibits (-) DDB2 by ubiquitination [Hannah 2009, PMID 19231300]